Relations between molecules in a Homo sapiens pathway from HumanCyc.
Pathway Commons derived these pairs by rule from the database's reactions. Any PMIDs belong to those reactions, and may not test the pair.

- citrate(3-) is consumed under control of ACLY [PMID 2295639, 22718913].
- coenzyme A(4-) is consumed under control of ACLY [PMID 1371749, 2295639, 22102020, 22718913, 23932781, 24286864 and 3 more].
- citrate(3-) is used to produce oxaloacetate(2-); acetyl-CoA(4-) [PMID 2295639].
- coenzyme A(4-) is used to produce oxaloacetate(2-) [PMID 1371749, 22102020, 23932781, 24286864, 33917812, 36581208 and 1 more]; acetyl-CoA(4-) [PMID 238571, 676035, 1121274, 1127438, 1358203, 1371749 and 117 more].
- ACLY controls production of oxaloacetate(2-) [PMID 1371749, 22102020, 22718913, 23932781, 24286864, 33917812 and 2 more]; acetyl-CoA(4-) [PMID 1371749, 2295639, 22102020, 22718913, 23932781, 24286864 and 3 more].
- citrate(3-) reacts with coenzyme A(4-) [PMID 2295639].

Genes (1): ACLY
Small molecules (4): acetyl-CoA(4-); citrate(3-); coenzyme A(4-); oxaloacetate(2-)

Pathway: acetyl-CoA biosynthesis from citrate